Sulfur
Homo sapiens, Comparative Toxicogenomics Database, MeSH D013455

Interactions in context:
- [Sulfur co-treated with folpet] affects the expression of BAX mRNA (PMID 35564597)
- [Sulfur co-treated with folpet co-treated with penconazole] affects the expression of BAX mRNA (PMID 35564597)
- [Sulfur co-treated with folpet co-treated with penconazole] results in increased expression of BAX mRNA (PMID 35564597)
- [Sulfur co-treated with mancozeb co-treated with metrafenone] results in decreased expression of BAX mRNA (PMID 35564597)
- [Sulfur co-treated with mancozeb] results in decreased expression of BAX mRNA (PMID 35564597)
- [Sulfur co-treated with metrafenone] results in decreased expression of BAX mRNA (PMID 35564597)
- [Sulfur co-treated with zoxamide co-treated with cyflufenamid] results in decreased expression of BAX mRNA (PMID 35564597)
- [Sulfur co-treated with zoxamide co-treated with metrafenone] results in decreased expression of BAX mRNA (PMID 35564597)
- [Sulfur co-treated with folpet] results in decreased expression of BCL2 mRNA (PMID 35564597)
- [Sulfur co-treated with mancozeb co-treated with metrafenone] results in decreased expression of BCL2 mRNA (PMID 35564597)
- [Sulfur co-treated with mancozeb] results in decreased expression of BCL2 mRNA (PMID 35564597)
- [Sulfur co-treated with metrafenone] results in decreased expression of BCL2 mRNA (PMID 35564597)
- [Sulfur co-treated with quinoxyfen co-treated with dimethomorph] results in decreased expression of BCL2 mRNA (PMID 35564597)
- [Sulfur co-treated with quinoxyfen] results in decreased expression of BCL2 mRNA (PMID 35564597)
- [Sulfur co-treated with zoxamide co-treated with metrafenone] results in decreased expression of BCL2 mRNA (PMID 35564597)
- [Sulfur co-treated with metrafenone] results in decreased expression of NFE2L2 mRNA (PMID 35564597)
- [Sulfur co-treated with quinoxyfen co-treated with dimethomorph] results in decreased expression of NFE2L2 mRNA (PMID 35564597)
- [Sulfur co-treated with quinoxyfen] results in increased expression of NFE2L2 mRNA (PMID 35564597)
- [Sulfur co-treated with zoxamide co-treated with metrafenone] results in decreased expression of NFE2L2 mRNA (PMID 35564597)
- NGB protein affects the abundance of Sulfur (PMID 19154338)
- UROD protein affects the abundance of Sulfur (PMID 16325539)

Effects on cell and tissue processes:
- [Sulfur co-treated with folpet co-treated with penconazole] results in increased apoptotic process, in Hep G2 Cells (PMID 35564597)
- [Sulfur co-treated with folpet co-treated with penconazole] results in increased apoptotic process, in A549 Cells (PMID 35564597)
- [Sulfur co-treated with folpet] results in increased apoptotic process, in Hep G2 Cells (PMID 35564597)
- [Sulfur co-treated with folpet] results in increased apoptotic process, in A549 Cells (PMID 35564597)
- [Sulfur co-treated with mancozeb] affects apoptotic process, in Hep G2 Cells (PMID 35564597)
- [Sulfur co-treated with mancozeb co-treated with metrafenone] affects apoptotic process, in Hep G2 Cells (PMID 35564597)
- [Sulfur co-treated with mancozeb co-treated with metrafenone] results in increased apoptotic process, in A549 Cells (PMID 35564597)
- [Sulfur co-treated with mancozeb co-treated with penconazole] affects apoptotic process, in Hep G2 Cells (PMID 35564597)
- [Sulfur co-treated with mancozeb co-treated with penconazole] results in increased apoptotic process, in A549 Cells (PMID 35564597)
- [Sulfur co-treated with mancozeb] results in increased apoptotic process, in A549 Cells (PMID 35564597)
- [Sulfur co-treated with metrafenone] results in increased apoptotic process, in Hep G2 Cells (PMID 35564597)
- [Sulfur co-treated with metrafenone] results in increased apoptotic process, in A549 Cells (PMID 35564597)
- [Sulfur co-treated with quinoxyfen co-treated with dimethomorph] results in increased apoptotic process, in Hep G2 Cells (PMID 35564597)
- [Sulfur co-treated with quinoxyfen co-treated with dimethomorph] results in increased apoptotic process, in A549 Cells (PMID 35564597)
- [Sulfur co-treated with zoxamide co-treated with cyflufenamid] results in increased apoptotic process, in Hep G2 Cells (PMID 35564597)
- [Sulfur co-treated with zoxamide co-treated with cyflufenamid] results in increased apoptotic process, in A549 Cells (PMID 35564597)
- [Sulfur co-treated with zoxamide co-treated with metrafenone] results in increased apoptotic process, in Hep G2 Cells (PMID 35564597)
- [Sulfur co-treated with zoxamide co-treated with metrafenone] results in increased apoptotic process, in A549 Cells (PMID 35564597)
- [Sulfur co-treated with folpet co-treated with penconazole] results in decreased cell population proliferation, in Hep G2 Cells (PMID 35564597)
- [Sulfur co-treated with folpet co-treated with penconazole] results in decreased cell population proliferation, in A549 Cells (PMID 35564597)
- [Sulfur co-treated with folpet] results in decreased cell population proliferation, in Hep G2 Cells (PMID 35564597)
- [Sulfur co-treated with folpet] results in decreased cell population proliferation, in A549 Cells (PMID 35564597)
- [Sulfur co-treated with mancozeb co-treated with metrafenone] results in decreased cell population proliferation, in Hep G2 Cells (PMID 35564597)
- [Sulfur co-treated with mancozeb co-treated with metrafenone] results in decreased cell population proliferation, in A549 Cells (PMID 35564597)
- [Sulfur co-treated with mancozeb co-treated with penconazole] results in decreased cell population proliferation, in Hep G2 Cells (PMID 35564597)
- [Sulfur co-treated with mancozeb co-treated with penconazole] results in decreased cell population proliferation, in A549 Cells (PMID 35564597)
- [Sulfur co-treated with mancozeb] results in decreased cell population proliferation, in Hep G2 Cells (PMID 35564597)
- [Sulfur co-treated with mancozeb] results in decreased cell population proliferation, in A549 Cells (PMID 35564597)
- [Sulfur co-treated with zoxamide co-treated with cyflufenamid] results in decreased cell population proliferation, in Hep G2 Cells (PMID 35564597)
- [Sulfur co-treated with zoxamide co-treated with metrafenone] results in decreased cell population proliferation, in Hep G2 Cells (PMID 35564597)
- [Sulfur co-treated with folpet co-treated with penconazole] results in decreased cellular metabolic process, in Hep G2 Cells (PMID 35564597)
- [Sulfur co-treated with folpet co-treated with penconazole] results in increased cellular metabolic process, in A549 Cells (PMID 35564597)
- [Sulfur co-treated with folpet] results in increased cellular metabolic process, in A549 Cells (PMID 35564597)
- [Sulfur co-treated with mancozeb co-treated with metrafenone] results in decreased cellular metabolic process, in Hep G2 Cells (PMID 35564597)
- [Sulfur co-treated with mancozeb co-treated with metrafenone] results in decreased cellular metabolic process, in A549 Cells (PMID 35564597)
- [Sulfur co-treated with mancozeb co-treated with penconazole] results in decreased cellular metabolic process, in Hep G2 Cells (PMID 35564597)
- [Sulfur co-treated with mancozeb co-treated with penconazole] results in decreased cellular metabolic process, in A549 Cells (PMID 35564597)
- [Sulfur co-treated with mancozeb] results in decreased cellular metabolic process, in Hep G2 Cells (PMID 35564597)
- [Sulfur co-treated with mancozeb] results in decreased cellular metabolic process, in A549 Cells (PMID 35564597)
- [Sulfur co-treated with metrafenone] results in increased cellular metabolic process, in Hep G2 Cells (PMID 35564597)
- [Sulfur co-treated with metrafenone] results in increased cellular metabolic process, in A549 Cells (PMID 35564597)
- [Sulfur co-treated with quinoxyfen co-treated with dimethomorph] results in decreased cellular metabolic process, in Hep G2 Cells (PMID 35564597)
- [Sulfur co-treated with quinoxyfen co-treated with dimethomorph] results in decreased cellular metabolic process, in A549 Cells (PMID 35564597)
- [Sulfur co-treated with quinoxyfen] results in increased cellular metabolic process, in Hep G2 Cells (PMID 35564597)
- [Sulfur co-treated with quinoxyfen] results in increased cellular metabolic process, in A549 Cells (PMID 35564597)
- [Sulfur co-treated with zoxamide co-treated with cyflufenamid] results in increased cellular metabolic process, in Hep G2 Cells (PMID 35564597)
- [Sulfur co-treated with zoxamide co-treated with metrafenone] results in increased cellular metabolic process, in Hep G2 Cells (PMID 35564597)
- Sulfur results in decreased head development, in Head (PMID 26046983)
- Sulfur results in increased methylation, in Blood (PMID 24273195)
- [Sulfur co-treated with folpet] results in increased necrotic cell death, in Hep G2 Cells (PMID 35564597)
- [Sulfur co-treated with folpet] results in increased necrotic cell death, in A549 Cells (PMID 35564597)
- [Sulfur co-treated with mancozeb co-treated with metrafenone] results in increased necrotic cell death, in Hep G2 Cells (PMID 35564597)
- [Sulfur co-treated with mancozeb co-treated with metrafenone] results in increased necrotic cell death, in A549 Cells (PMID 35564597)
- [Sulfur co-treated with mancozeb co-treated with penconazole] results in increased necrotic cell death, in Hep G2 Cells (PMID 35564597)
- [Sulfur co-treated with mancozeb co-treated with penconazole] results in increased necrotic cell death, in A549 Cells (PMID 35564597)
- [Sulfur co-treated with mancozeb] results in increased necrotic cell death, in Hep G2 Cells (PMID 35564597)
- [Sulfur co-treated with mancozeb] results in increased necrotic cell death, in A549 Cells (PMID 35564597)
- [Sulfur co-treated with metrafenone] results in increased necrotic cell death, in Hep G2 Cells (PMID 35564597)
- [Sulfur co-treated with metrafenone] results in increased necrotic cell death, in A549 Cells (PMID 35564597)
- [Sulfur co-treated with quinoxyfen co-treated with dimethomorph] results in increased necrotic cell death, in Hep G2 Cells (PMID 35564597)
- [Sulfur co-treated with folpet co-treated with penconazole] affects reactive oxygen species metabolic process, in Hep G2 Cells, Intracellular Space (PMID 35564597)
- [Sulfur co-treated with folpet co-treated with penconazole] affects reactive oxygen species metabolic process, in A549 Cells, Intracellular Space (PMID 35564597)
- [[Sulfur co-treated with folpet co-treated with penconazole] affects reactive oxygen species metabolic process] which results in decreased abundance of Reactive Oxygen Species, in Hep G2 Cells, Intracellular Space (PMID 35564597)
- [[Sulfur co-treated with folpet co-treated with penconazole] affects reactive oxygen species metabolic process] which results in decreased abundance of Reactive Oxygen Species, in A549 Cells, Intracellular Space (PMID 35564597)
- [Sulfur co-treated with mancozeb] affects reactive oxygen species metabolic process, in Hep G2 Cells, Intracellular Space (PMID 35564597)
- [Sulfur co-treated with mancozeb] affects reactive oxygen species metabolic process, in A549 Cells, Intracellular Space (PMID 35564597)
- [[Sulfur co-treated with mancozeb] affects reactive oxygen species metabolic process] which results in increased abundance of Reactive Oxygen Species, in Hep G2 Cells, Intracellular Space (PMID 35564597)
- [[Sulfur co-treated with mancozeb] affects reactive oxygen species metabolic process] which results in increased abundance of Reactive Oxygen Species, in A549 Cells, Intracellular Space (PMID 35564597)
- [Sulfur co-treated with mancozeb co-treated with metrafenone] affects reactive oxygen species metabolic process, in Hep G2 Cells, Intracellular Space (PMID 35564597)
- [Sulfur co-treated with mancozeb co-treated with metrafenone] affects reactive oxygen species metabolic process, in A549 Cells, Intracellular Space (PMID 35564597)
- [[Sulfur co-treated with mancozeb co-treated with metrafenone] affects reactive oxygen species metabolic process] which results in increased abundance of Reactive Oxygen Species, in Hep G2 Cells, Intracellular Space (PMID 35564597)
- [[Sulfur co-treated with mancozeb co-treated with metrafenone] affects reactive oxygen species metabolic process] which results in increased abundance of Reactive Oxygen Species, in A549 Cells, Intracellular Space (PMID 35564597)
- [Sulfur co-treated with quinoxyfen] affects reactive oxygen species metabolic process, in Hep G2 Cells, Intracellular Space (PMID 35564597)
- [Sulfur co-treated with quinoxyfen] affects reactive oxygen species metabolic process, in A549 Cells, Intracellular Space (PMID 35564597)
- [[Sulfur co-treated with quinoxyfen] affects reactive oxygen species metabolic process] which results in decreased abundance of Reactive Oxygen Species, in Hep G2 Cells, Intracellular Space (PMID 35564597)
- [[Sulfur co-treated with quinoxyfen] affects reactive oxygen species metabolic process] which results in decreased abundance of Reactive Oxygen Species, in A549 Cells, Intracellular Space (PMID 35564597)
- [Sulfur co-treated with quinoxyfen co-treated with dimethomorph] affects reactive oxygen species metabolic process, in Hep G2 Cells, Intracellular Space (PMID 35564597)
- [Sulfur co-treated with quinoxyfen co-treated with dimethomorph] affects reactive oxygen species metabolic process, in A549 Cells, Intracellular Space (PMID 35564597)
- [[Sulfur co-treated with quinoxyfen co-treated with dimethomorph] affects reactive oxygen species metabolic process] which results in decreased abundance of Reactive Oxygen Species, in Hep G2 Cells, Intracellular Space (PMID 35564597)
- [[Sulfur co-treated with quinoxyfen co-treated with dimethomorph] affects reactive oxygen species metabolic process] which results in decreased abundance of Reactive Oxygen Species, in A549 Cells, Intracellular Space (PMID 35564597)
- [Sulfur co-treated with zoxamide co-treated with cyflufenamid] affects reactive oxygen species metabolic process, in Hep G2 Cells, Intracellular Space (PMID 35564597)
- [Sulfur co-treated with zoxamide co-treated with cyflufenamid] affects reactive oxygen species metabolic process, in A549 Cells, Intracellular Space (PMID 35564597)
- [[Sulfur co-treated with zoxamide co-treated with cyflufenamid] affects reactive oxygen species metabolic process] which results in decreased abundance of Reactive Oxygen Species, in Hep G2 Cells, Intracellular Space (PMID 35564597)
- [[Sulfur co-treated with zoxamide co-treated with cyflufenamid] affects reactive oxygen species metabolic process] which results in decreased abundance of Reactive Oxygen Species, in A549 Cells, Intracellular Space (PMID 35564597)
- [Sulfur co-treated with folpet] affects regulation of mitochondrial membrane potential, in A549 Cells, Mitochondria (PMID 35564597)
- [Sulfur co-treated with folpet co-treated with penconazole] affects regulation of mitochondrial membrane potential, in A549 Cells, Mitochondria (PMID 35564597)
- [Sulfur co-treated with mancozeb] affects regulation of mitochondrial membrane potential, in A549 Cells, Mitochondria (PMID 35564597)
- [Sulfur co-treated with mancozeb] affects regulation of mitochondrial membrane potential, in Hep G2 Cells, Mitochondria (PMID 35564597)
- [Sulfur co-treated with mancozeb co-treated with metrafenone] affects regulation of mitochondrial membrane potential, in Hep G2 Cells, Mitochondria (PMID 35564597)
- [Sulfur co-treated with mancozeb co-treated with metrafenone] affects regulation of mitochondrial membrane potential, in A549 Cells, Mitochondria (PMID 35564597)
- [Sulfur co-treated with mancozeb co-treated with penconazole] affects regulation of mitochondrial membrane potential, in Hep G2 Cells, Mitochondria (PMID 35564597)
- [Sulfur co-treated with mancozeb co-treated with penconazole] affects regulation of mitochondrial membrane potential, in A549 Cells, Mitochondria (PMID 35564597)
- [Sulfur co-treated with metrafenone] affects regulation of mitochondrial membrane potential, in A549 Cells, Mitochondria (PMID 35564597)
- [Sulfur co-treated with quinoxyfen co-treated with dimethomorph] affects regulation of mitochondrial membrane potential, in Hep G2 Cells, Mitochondria (PMID 35564597)
- [Sulfur co-treated with zoxamide co-treated with metrafenone] affects regulation of mitochondrial membrane potential, in A549 Cells, Mitochondria (PMID 35564597)
